Pinocembrin (cpd06719) in ModelSEED biochemistry

formula C15H12O4, charge 0, mass 256.0; SMILES O=C1C[C@@H](c2ccccc2)Oc2cc(O)cc(O)c21; InChIKey URFCJEUYXNAHFI-ZDUSSCGKSA-N

Synonyms: (2S)-pinocembrin; (2S)-5,7-dihydroxy-2-phenyl-2,3-dihydro-4H-chromen-4-one; (S)-2,3-Dihydro-5,7-dihydroxy-2-phenyl-4H-1-benzopyran-4-one; (S)-5,7-dihydroxyflavanone; (S)-pinocembrin; 5,7-Dihydroxyflavanone; Dihydrochrysin; Galangin flavanone

KEGG C09827; MetaCyc CPD-6991; ChEBI 28157

Formed in:
- Pinocembrin chalcone => Pinocembrin (rxn07780, EC 5.5.1.6)
- Pinostrobin => Pinocembrin (rxn07819)
Consumed in:
- O2 + 2-Oxoglutarate + Pinocembrin => CO2 + Succinate + Pinobanksin (rxn07783, EC 1.14.11.9)
- O2 + 2-Oxoglutarate + Pinocembrin => H2O + CO2 + Succinate + H+ + Chrysin (rxn07870, EC 1.14.11.22)
- S-Adenosyl-L-methionine + Pinocembrin <=> S-Adenosyl-homocysteine + H+ + Pinostrobin (rxn24379)
- O2 + Pinocembrin + Reduced flavin <=> H2O + H+ + Flavin + 2,5,7-trihydroxyflavanone (rxn47129)
- O2 + Pinocembrin + reduced [NADPH--hemoprotein reductase] <=> H2O + H+ + (2S)-2-hydroxypinocembrin + oxidized [NADPH--hemoprotein reductase] (rxn54320)